Disruption of TLR3 Signaling Due to Cleavage of TRIF by the Hepatitis A Virus Protease-Polymerase Processing Intermediate, 3CD
Disruption of TLR3 Signaling Due to Cleavage of TRIF by the Hepatitis A Virus Protease-Polymerase Processing Intermediate, 3CD. Lin Qu, et al. PLoS Pathog. 2011 Sep;7(9):e1002169. PMC3169542, Figure 7

Cytosolic HAV RNA is sensed by RNA helicases (most likely MDA-5) which interact through shared caspase-recruitment domains (CARDS) with the adaptor protein, MAVS, localized on the mitochondrial outer membrane. This induces formation of a macromolecular signaling complex that leads to activation of non-canonical (IKKε and TBK-1) and canonical (IKKα/β) kinases of the IκB complex, and subsequent activation of latent cytoplasmic transcription factors, IRF-3 and NF-κB. These activated transcription factors translocate to the nucleus where they induce the transcription of IFN-β mRNA, thereby initiating the production of IFNs and ISGs. TLR3 activates these same transcription factors via a parallel signaling pathway that is initiated upon the sensing of viral dsRNA (or poly-I:C) by TLR3 within an endosomal compartment. Binding of its dsRNA ligand induces the dimerization of TLR3 and subsequent recruitment of the adaptor protein, TRIF, to its cytoplasmic domain through shared Toll/Interleukin-1 receptor (TIR) domains. Additional details of these pathways are available elsewhere . Precursors of the HAV 3Cpro cysteine protease block both signaling pathways by directing cleavage of the critical adaptor proteins, MAVS and, as shown in this communication, TRIF. These processing intermediates, 3ABC and 3CD, represent products of alternative processing pathways by which 3Cpro is derived from the P2P3 polyprotein fragment (2B to 3Dpol shown at the top), a product of the primary HAV polyprotein cleavage between 2A/2B . MAVS cleavage by 3ABC is dependent upon 3ABC localization to the mitochondria, while 3CD cleavage of TRIF, as shown here, is dependent upon altered substrate specificity of 3Cpro induced by its fusion to 3Dpol.

Automatic matches of the figure's words to Homo sapiens gene names (unchecked): TLR3, MAVS, IRF3
